Drug: Opadotin (USAN)
KEGG drug D12582

Properties
* Formula: C47H82N6O12
* Exact mass: 922.5991
* Mol weight: 923.187

Efficacy
* Antineoplastic, Tubulin polymerization inhibitor

Classification
* Target-based classification of drugs > Not elsewhere classified > Cellular process > Cytoskeleton > TUBB

Cross-references
* CAS: 1415246-35-3
